MNXR150390: tRNA containing 5-carboxymethylaminomethyl-2-thiouridine:oxygen oxidoreductase

Reaction: glyoxylate (MNXM69) + H2O2 (MNXM732620) + tRNA containing 5-aminomethyl-2-thiouridine (MNXM740279) = O2 (MNXM735438) + tRNA containing cnm5s2U (MNXM740282) + H2O (WATER)
Not balanced or not checked.
Compounds:
- glyoxylate (MNXM69; chebi:36655), C2HO3, charge -1, SMILES O=CC(=O)[O-]
- H2O2 (MNXM732620; chebi:16240), H2O2, charge 0, SMILES [H]OO[H]
- tRNA containing 5-aminomethyl-2-thiouridine (MNXM740279; seedM:cpd13372)
- O2 (MNXM735438; chebi:15379), O2, charge 0, SMILES O=O
- tRNA containing cnm5s2U (MNXM740282; seedM:cpd17468)
- H2O (WATER; mnx:WATER), H2O, charge 0, SMILES [H]O[H]
EC numbers: 1.5.3.-

The same reaction in each source database:
- ModelSEED rxn13976 (tRNA containing 5-carboxymethylaminomethyl-2-thiouridine:oxygen oxidoreductase; R08702; tRNA containing 5-carboxymethylaminomethyl-2-thiouridine:oxygenoxidoreductase): H2O + O2 + tRNA containing cnm5s2U = H2O2 + Glyoxalate + tRNA containing 5-aminomethyl-2-thiouridine
